Organism: Verminephrobacter eiseniae (strain EF01-2)

Member: Bifunctional protein FolD, gene folD (Veis_1922), UniProt A1WJ68, EC 1.5.1.5, 3.5.4.9
  (6R)-5,10-methylene-5,6,7,8-tetrahydrofolate + NADP(+) = (6R)-5,10-methenyltetrahydrofolate + NADPH [RHEA:22812]
  (6R)-5,10-methenyltetrahydrofolate + H2O = (6R)-10-formyltetrahydrofolate + H(+) [RHEA:23700]
  Function: Catalyzes the oxidation of 5,10-methylenetetrahydrofolate to 5,10-methenyltetrahydrofolate and then the hydrolysis of 5,10-methenyltetrahydrofolate to 10-formyltetrahydrofolate.
  Evidence for the pathway: by sequence model
Member: Serine hydroxymethyltransferase, gene glyA (Veis_4246), UniProt A1WQP4, EC 2.1.2.1
  (6R)-5,10-methylene-5,6,7,8-tetrahydrofolate + glycine + H2O = (6S)-5,6,7,8-tetrahydrofolate + L-serine [RHEA:15481]
  Cofactors: pyridoxal 5'-phosphate
  Location: Cytoplasm
  Evidence for the pathway: by sequence model

Pathway: tetrahydrofolate interconversion (one-carbon metabolism) in Verminephrobacter eiseniae (strain EF01-2).
